dimethylsulfoniopropanoate biosynthesis I (Wollastonia) (MetaCyc pathway; reactions matched in BKMS-react)

1. S-adenosyl-L-methionine + L-methionine + H+ = S-adenosyl-L-homocysteine + S-methyl-L-methionine
   enzyme: methionine S-methyltransferase (EC 2.1.1.12) [Arabidopsis thaliana MMT1]
   note: natural substrates
   ids: KEGG R00649; MetaCyc METHIONINE-S-METHYLTRANSFERASE-RXN; SABIO-RK 1034; BRENDA BR43875
2. S-methyl-L-methionine + 2-oxo carboxylate + H+ = dimethyl(3-oxopropyl)sulfanium + CO2 + proteinogenic amino acid
   enzyme: no enzyme assigned
   note: natural substrates, generic, protein
   ids: MetaCyc RXN-9759
3. dimethyl(3-oxopropyl)sulfanium + H2O + NAD+ = dimethylsulfoniopropanoate + NADH + H+
   enzyme: betaine-aldehyde dehydrogenase (EC 1.2.1.8) [Homo sapiens ALDH7A1; Mus musculus Aldh7a1; Escherichia coli K-12 betA, betB; Arabidopsis thaliana ALDH10A8, ALDH10A9; Bacillus subtilis subsp. subtilis str. 168 gbsA]
   note: |FRAME: EC-1.2.1.8| (BADH) from sugar beet (|FRAME: TAX-161934|) expressed in tobacco (|FRAME: TAX-4097|) demonstrated not only BADH activity, but also three other aldehyde dehydrogenase activities, acting on 3-|FRAME: CPD-10472|, |FRAME: CPD-6082|, and |FRAME: 4-AMINO-BUTYRALDEHYDE| |CITS: [12223684]|. This suggested that BADH is a broad substrate range enzyme with multiple parallel activities.  In another work it was shown that |FRAME: CPD-10472| is a better substrate for BADH from amaranth (|FRAME: TAX-28502|) than |FRAME: BETAINE_ALDEHYDE| |CITS: [8990271]|.; natural substrates
   ids: MetaCyc RXN-9758
Gene names in square brackets are Swiss-Prot proteins with that EC number.